Pathway figure: GIMAP Family Proteins: An Incomplete Puzzle
Paper: The GIMAP Family Proteins: An Incomplete Puzzle. Marc-André Limoges, et al. Front Immunol. 2021;12:679739. PMC8201404, F2
Possible Homo sapiens genes, matched automatically to the figure's text: JAK1, JAK3, RHEB, TSC2, TSC1, LCK, ZAP70, GIMAP5, GSK3B, LAT, GRB2, MTOR

Caption: T cell signaling pathways that are influenced by GIMAP5. Following TCR stimulation by MHC:peptide complex or by Ab-mediated TCR cross-linking, LCK phosphorylates CD3 zeta chains and ZAP70, resulting in the phosphorylation of LAT that acts as a scaffold for downstream signaling molecules such as PLCγ. Activation of the PI3K/AKT signaling pathway downstream of TCR phosphorylates and inhibits the TSC1/2 complex, relieving repression of the mTORC1 kinase and leading to activation of downstream signaling events. IL-7 signaling stimulates STAT5 and also activates the PI3K/AKT pathway. GIMAP5 deficiency in rat and mouse T cells compromises proximal TCR signaling characterized by reduced Tyr phosphorylation of ZAP70 and LAT, but results in constitutive activation of AKT and mTORC1. GIMAP5 deficient T cells also display reduced IL-7-induced STAT5 phosphorylation. It is unclear how GIMAP5 impacts the TCR and IL-7R signaling pathways and regulates AKT activity (, , –).
